A biosynthetic gene cluster
Organism: Fusarium pseudograminearum CS3096 (NCBI taxon 1028729)
Biosynthetic class: NRPS, Type I; PKS
Locus: CM003198.1, positions 6351323-6403921
Annotation: completeness unknown, quality questionable.

Genes, in cluster order
- FPSE_09183 (EKJ70673.1; 8892 aa, - strand): hypothetical protein. predicted role: biosynthetic; domain order PP-binding - Condensation_LCL - AMP-binding - PCP - Epimerization - Condensation_DCL - AMP-binding - PCP - Epimerization - Condensation_DCL - AMP-binding - PCP - Condensation_DCL - AMP-binding - PCP - Condensation_DCL - AMP-binding - PCP - Epimerization - Condensation_DCL - AMP-binding - PCP - Condensation_DCL
- FPSE_09184 (EKJ70674.1; 579 aa, - strand): hypothetical protein. predicted role: biosynthetic, additional; domain order AMP-binding
- FPSE_09185 (EKJ70675.1; 1305 aa, + strand): hypothetical protein. predicted role: transport
- FPSE_09186 (EKJ70676.1; 250 aa, - strand): hypothetical protein. domain order Thioesterase
- PKS6 (FPSE_09187, EKJ70677.1; 2564 aa, + strand): PKS6. predicted role: biosynthetic; domain order PKS_KS(Iterative-KS) - PKS_AT - PKS_DH - cMT - PKS_ER - PKS_KR - PKS_PP
- FPSE_09188 (EKJ70678.1; 406 aa, + strand): hypothetical protein
- FPSE_09189 (EKJ70679.1; 500 aa, - strand): hypothetical protein

Assembly line
Modules named Unk have no recorded position, so they may be out of order or listed twice.
Module Unk01 on FPSE_09183 (NRPS type1): adenylation selecting threonine [Structure-based inference [PMID 25412204]]
Module Unk02 on FPSE_09183 (NRPS type1): adenylation selecting alanine [Structure-based inference [PMID 25412204]]
Module Unk03 on FPSE_09183 (NRPS type1): adenylation selecting alanine [Structure-based inference [PMID 25412204]]
Module Unk04 on FPSE_09183 (NRPS type1): adenylation selecting glutamine [Structure-based inference [PMID 25412204]]
Module Unk05 on FPSE_09183 (NRPS type1): adenylation selecting tyrosine [Structure-based inference [PMID 25412204]]
Module Unk06 on FPSE_09183 (NRPS type1): adenylation selecting valine, isoleucine [Structure-based inference [PMID 25412204]]

References: PMID 25412204, PMID 31279974, doi:10.1021/np500436r, doi:10.1271/bbb.62.858

This cluster makes W493 B, W493 A (MIBiG BGC0002188).

Compounds
- W493 B: SMILES CCCCCCCCCC[C@@H](C)[C@@H]1CC(=O)N[C@H]([C@@H](C)O)C(=O)N[C@@H](C)C(=O)N[C@H](C)C(=O)N[C@@H](CCC(N)=O)C(=O)N[C@H](CC2=CC=C(O)C=C2)C(=O)N[C@@H]([C@@H](C)CC)C(=O)O1; bioactivity: antifungal at 1.0 µg/mL; database ids npatlas:NPA032795
- W493 A: SMILES CCCCCCCCCC[C@@H](C)[C@@H]1CC(=O)N[C@H]([C@@H](C)O)C(=O)N[C@@H](C)C(=O)N[C@H](C)C(=O)N[C@@H](CCC(N)=O)C(=O)N[C@H](CC2=CC=C(O)C=C2)C(=O)N[C@@H](C(C)C)C(=O)O1; bioactivity: antifungal at 1.0 µg/mL; database ids npatlas:NPA032794